Lenalidomide Predicted Metabolism Pathway (SMP0174656, PW176334)

Organism: Homo sapiens
Category: Metabolite Pathway / Metabolic

Description:
Metabolites of sildenafil are predicted with biotransformer.

Proteins:
Cytochrome P450 3A4 (CYP3A4, P08684)

Compounds and other labels in the diagram:
Lenalidomide; Liver

References:
PMID 35536252, PMID 11181494, PMID 3460094, PMID 3267210